Metabolic pathways (part 12 of 19)
Source: KEGG, through Pathway Commons. Organism: Homo sapiens.
Pathway Commons derived these pairs by rule from the database's reactions. Any PMIDs belong to those reactions, and may not test the pair.

Binary relations derived from the pathway's reactions:
- N,N'-diacetylchitobiosyldiphosphodolichol is used to produce N-acetyl-D-glucosaminyldiphosphodolichol, UDP-N-acetyl-alpha-D-glucosamine, beta-D-mannosyldiacetylchitobiosyldiphosphodolichol.
- apoprotein is used to produce Protein N6-(lipoyl)lysine, adenosine 5'-monophosphate, holo-[acyl-carrier protein].
- 5-amino-1-(5-phospho-beta-D-ribosyl)imidazole is used to produce 5'-Phospho-ribosyl-N-formyl-glycinamidine, 5-amino-1-(5-phospho-D-ribosyl)imidazole-4-carboxylic acid, ATP.
- 3,4-dihydroxyphenylethyleneglycol is used to produce 3-Methoxy-4-hydroxyphenylethyleneglycol, S-adenosyl-L-homocysteine.
- (9S,13S)-1a,1b-dinor-10,11-dihydro-12-oxo-15-phytoenoyl-CoA is used to produce trans-2-Enoyl-OPC6-CoA.
- N(4)-\{beta-D-GlcNAc-(1->2)-[beta-D-GlcNAc-(1->4)]-alpha-D-Man-(1->3)-[beta-D-GlcNAc-(1->2)-alpha-D-Man-(1->6)]-beta-D-Man-(1->4)-beta-D-GlcNAc-(1->4)-beta-D-GlcNAc\}-L-Asn residue is used to produce G00015, N(4)-\{beta-D-GlcNAc-(1->2)-[beta-D-GlcNAc-(1->4)]-alpha-D-Man-(1->3)-[beta-D-GlcNAc-(1->2)-[beta-D-GlcNAc-(1->6)]-alpha-D-Man-(1->6)]-beta-D-Man-(1->4)-beta-D-GlcNAc-(1->4)-beta-D-GlcNAc\}-L-Asn residue, N(4)-\{beta-D-GlcNAc-(1->2)-alpha-D-Man-(1->3)-[beta-D-GlcNAc-(1->2)-alpha-D-Man-(1->6)]-beta-D-Man-(1->4)-beta-D-GlcNAcl-(1->4)-beta-D-GlcNAc\}-Asn residue, UDP, UDP-N-acetyl-alpha-D-glucosamine.
- N(4)-\{beta-D-GlcNAc-(1->2)-[beta-D-GlcNAc-(1->4)]-alpha-D-Man-(1->3)-[beta-D-GlcNAc-(1->2)-[beta-D-GlcNAc-(1->6)]-alpha-D-Man-(1->6)]-beta-D-Man-(1->4)-beta-D-GlcNAc-(1->4)-beta-D-GlcNAc\}-L-Asn residue is used to produce N(4)-\{beta-D-GlcNAc-(1->2)-[beta-D-GlcNAc-(1->4)]-alpha-D-Man-(1->3)-[beta-D-GlcNAc-(1->2)-[beta-D-GlcNAc-(1->4)]-[beta-D-GlcNAc-(1->6)]-alpha-D-Man-(1->6)]-beta-D-Man-(1->4)-beta-D-GlcNAc-(1->4)-beta-D-GlcNAc\}-L-Asn residue, N(4)-\{beta-D-GlcNAc-(1->2)-[beta-D-GlcNAc-(1->4)]-alpha-D-Man-(1->3)-[beta-D-GlcNAc-(1->2)-alpha-D-Man-(1->6)]-beta-D-Man-(1->4)-beta-D-GlcNAc-(1->4)-beta-D-GlcNAc\}-L-Asn residue, UDP, UDP-N-acetyl-alpha-D-glucosamine.
- N(4)-\{beta-D-GlcNAc-(1->2)-[beta-D-GlcNAc-(1->4)]-alpha-D-Man-(1->3)-[beta-D-GlcNAc-(1->2)-[beta-D-GlcNAc-(1->4)]-[beta-D-GlcNAc-(1->6)]-alpha-D-Man-(1->6)]-beta-D-Man-(1->4)-beta-D-GlcNAc-(1->4)-beta-D-GlcNAc\}-L-Asn residue is used to produce N(4)-\{beta-D-GlcNAc-(1->2)-[beta-D-GlcNAc-(1->4)]-alpha-D-Man-(1->3)-[beta-D-GlcNAc-(1->2)-[beta-D-GlcNAc-(1->6)]-alpha-D-Man-(1->6)]-beta-D-Man-(1->4)-beta-D-GlcNAc-(1->4)-beta-D-GlcNAc\}-L-Asn residue, UDP-N-acetyl-alpha-D-glucosamine.
- beta-D-GlcpNAc-(1->3)-beta-D-Galp-(1->4)-beta-D-GlcpNAc-(1->3)-beta-D-Galp-(1->4)-beta-D-Glcp-(1<->1')-Cer is used to produce UDP, beta-D-Gal-(1->4)-beta-D-GlcNAc-(1->3)-beta-D-Gal-(1->4)-beta-D-GlcNAc-(1->3)-beta-D-Gal-(1->4)-beta-D-Glc-(1<->1')-Cer.
- beta-D-GlcpA-(1->3)-beta-D-Galp-(1->3)-beta-D-Galp-(1->4)-beta-D-Xylp is used to produce UDP.
- alpha-D-Glcp-(1->3)-alpha-D-Manp-(1->2)-alpha-D-Manp-(1->2)-alpha-D-Manp-(1->3)-[alpha-D-Manp-(1->2)-alpha-D-Manp-(1->3)-[alpha-D-Manp-(1->2)-alpha-D-Manp-(1->6)]-alpha-D-Manp-(1->6)]-beta-D-Manp-(1->4)-beta-D-GlcpNAc-(1->4)-alpha-D-GlcpNAc is used to produce G00007, G10599, alpha-Man-(1->2)-alpha-Man-(1->2)-alpha-Man-(1->3)-[alpha-Man-(1->2)-alpha-Man-(1->3)-[alpha-Man-(1->2)-alpha-Man-(1->6)]-alpha-Man-(1->6)]-beta-Man-(1->4)-beta-GlcNAc-(1->4)-alpha-GlcNAc(PP-Dol), dolichyl beta-D-glucosyl phosphate, dolichyl phosphate, glycan G10599.
- acceptor is used to produce 3alpha,7alpha,12alpha-trihydroxy-5beta-cholest-24-en-26-oyl-CoA, 3alpha,7alpha-dihydroxy-5beta-cholest-24-enoyl-CoA, L-selenocysteine, N-acylsphinganine, fumaric acid, methacrylyl-CoA, progesterone; hydrogen donor [PMID 423207, 1976062, 8301571, 14004224, 14257634, 15734728].
- acetaldehyde is used to produce acetic acid [PMID 224930, 10631996]; Cytochrome cL, ethanol, ferricytochrome c.
- acetoacetic acid is used to produce (R)-3-hydroxybutyric acid [PMID 1639787].
- acetoacetyl-CoA is used to produce (S)-3-hydroxybutanoyl-CoA.
- coenzyme A is used to produce (25R)-3alpha,7alpha,12alpha-trihydroxy-5beta-cholestan-26-oyl-CoA, (25R)-3alpha,7alpha-Dihydroxy-5beta-cholestanoyl-CoA, 1-(alk-1-enyl)-sn-glycero-3-phosphoethanolamine, 1-alkyl-sn-glycero-3-phosphocholine, 3'-dephospho-CoA, 3-hydroxypropanoyl-CoA, 6-(alpha-D-glucosaminyl)-1-phosphatidyl-1D-myo-inositol, ATP, C26-CoA, Enzyme N6-(dihydrolipoyl)lysine, IDP, L-glutamic acid, L-serine, acetyl-CoA, acyl-CoA, adenosine 5'-monophosphate, benzoyl-CoA, butyryl-CoA, chenodeoxycholoyl-CoA, choloyl-CoA, decanoyl-CoA, ecgonine methyl ester, formic acid, glycine, hexanoyl-CoA, octanoyl-CoA, palmitoyl-CoA, phytosphingosine, propionyl-CoA, putrescine, reduced ferredoxin, serotonin, sn-glycerol 3-phosphate, succinyl-CoA, taurine.
- acetyl-CoA is used to produce 3-Oxopropanoate, 3-oxodecanoyl-CoA, 3-oxohexanoyl-CoA, 3-oxolauroyl-CoA, 3-oxooctanoyl-CoA, ATP, N-Acetyl-L-glutamate, N-acetylputrescine, N-acetylserotonin, PAF, acetic acid, butyryl-CoA, coenzyme A, leukotriene A4, malonyl-CoA, oxidized ferredoxin, oxirane, pyruvic acid.
- choline is used to produce L-serine, Lecithin, PHOSPHOCHOLINE.
- acetic acid is used to produce 4-hydroxyphenyl acetate, 6-(N-acetyl-alpha-D-glucosaminyl)-1-phosphatidyl-1D-myo-inositol, N(2)-acetyl-L-ornithine, N-acetylputrescine, PAF, acetaldehyde, acetyl-CoA, adenosine 5'-monophosphate, butyric acid.
- all-trans-retinoic acid is used to produce all-trans-retinal.
- succinyl-CoA is used to produce 2-oxoglutaric acid, 5-aminolevulinic acid, ATP, ITP, [Dihydrolipoyllysine-residue succinyltransferase] S-succinyldihydrolipoyllysine, coenzyme A, oxidized ferredoxin, succinic acid.
- (-)-ureidoglycolic acid is used to produce allantoic acid.
- ATP is used to produce ADP, GTP, NADP.
- glycine is used to produce L-alanine, L-cysteinylglycine, L-glutamic acid, L-ornithine, N(1)-(5-phospho-D-ribosyl)glycinamide, ammonia, coenzyme A, ferrocytochrome c, glutathione, glycocholic acid, glyoxylic acid; sarcosine [PMID 10843803, 11810299]; hydrogen peroxide [PMID 9038835]; guanidinoacetic acid [PMID 8547310]; L-serine [PMID 8505317, 8611185, 9038835]; 5-aminolevulinic acid [PMID 2263504].
- protoporphyrin is used to produce HEME, protoporphyrinogen.
- protoporphyrinogen is used to produce S-Adenosyl-L-methionine, coproporphyrinogen III, hydrogen peroxide, protoporphyrin.
- uroporphyrinogen III is used to produce coproporphyrinogen III, preuroporphyrinogen.
- coproporphyrinogen III is used to produce 5'-deoxyadenosine, L-methionine, protoporphyrinogen, uroporphyrinogen III.
- squalene is used to produce (S)-2,3-epoxysqualene [PMID 1964954, 10666321]; 2-trans,6-trans-farnesyl diphosphate, presqualene diphosphate.
- (S)-2,3-epoxysqualene is used to produce squalene; lanosterol [PMID 5918048, 8593458, 14766201, 17925399, 17925400, 18830876 and 1 more].
- presqualene diphosphate is used to produce squalene [PMID 10896663]; 2-trans,6-trans-farnesyl diphosphate.
- (S)-3-hydroxybutanoyl-CoA is used to produce acetoacetyl-CoA.
- (3S)-citryl-CoA is used to produce 7-methylguanosine 5'-phosphate(1+), CMP-N-acetyl-beta-neuraminic acid.
- (R)-methylmalonyl-CoA is used to produce succinyl-CoA.
- (S)-methylmalonyl-CoA is used to produce (R)-methylmalonyl-CoA [PMID 11481338, 13934211].
- 3'-dephospho-CoA is used to produce ATP, Phosphopantetheine, coenzyme A.
- trans-dodec-2-enoyl-CoA is used to produce (S)-3-hydroxylauroyl-CoA, FAD, lauroyl-CoA.
- 2-methylacetoacetyl-CoA is used to produce (S)-3-Hydroxy-2-methyl-butanoyl-CoA.
- isobutyryl-CoA is used to produce hydrogen donor, methacrylyl-CoA.
- 3-methylbut-2-enoyl-CoA is used to produce trans-3-methylglutaconyl-CoA.
- isovaleryl-CoA is used to produce 3-methylbut-2-enoyl-CoA.
- Each of 3-oxoadipyl-CoA, 5-Carboxy-2-pentenoyl-CoA is used to produce (3S)-3-Hydroxyadipyl-CoA.
- Each of benzoyl-CoA, ecgonine methyl ester is used to produce cocaine, coenzyme A.
- butyryl-CoA is used to produce 3-oxohexanoyl-CoA, ATP, acetyl-CoA, but-2-enoyl-CoA, butyric acid, coenzyme A.
- choloyl-CoA is used to produce 3alpha,7alpha,12alpha-trihydroxy-24-oxo-5beta-cholestan-26-oyl-CoA, coenzyme A, glycocholic acid, taurocholic acid.
- Each of lauroyl-CoA, (S)-3-hydroxylauroyl-CoA is used to produce trans-dodec-2-enoyl-CoA.
- palmitoyl-CoA is used to produce (E)-hexadec-2-enoyl-CoA, 3-dehydrosphinganine, 6-(alpha-D-glucosaminyl)-O-acyl-1-phosphatidyl-1D-myo-inositol, ATP, coenzyme A, hexadecanoic acid.
- malonyl-CoA is used to produce ATP, acetyl-CoA, hydrogencarbonate.
- myristoyl-CoA is used to produce trans-tetradec-2-enoyl-CoA [PMID 1540149, 13295225].
- octanoyl-CoA is used to produce 3-oxodecanoyl-CoA, coenzyme A; trans-oct-2-enoyl-CoA [PMID 3597357, 13295225].
- propionyl-CoA is used to produce 3alpha,7alpha,12alpha-trihydroxy-24-oxo-5beta-cholestan-26-oyl-CoA, coenzyme A; (S)-methylmalonyl-CoA [PMID 6765947, 13752080, 16023992].
- 13,14-dihydro-15-oxo-prostaglandin E2 is used to produce Mannose, N(4)-\{alpha-D-Manp-(1->2)-alpha-D-Manp-(1->2)-alpha-D-Manp-(1->3)-[alpha-D-Manp-(1->3)-[alpha-D-Manp-(1->2)-alpha-D-Manp-(1->6)]-alpha-D-Manp-(1->6)]-beta-D-Manp-(1->4)-beta-D-GlcpNAc-(1->4)-beta-D-GlcpNAc\}-Asn residue, N-\{alpha-Glc-(1->3)-alpha-Man-(1->2)-alpha-Man-(1->2)-alpha-Man-(1->3)-[alpha-Man-(1->2)-alpha-Man-(1->3)-[alpha-Man-(1->2)-alpha-Man-(1->6)]-alpha-Man-(1->6)]-beta-Man-(1->4)-beta-GlcNAc-(1->4)-beta-GlcNAc\}-L-Asn residue, N-\{alpha-Man-(1->3)-[alpha-Man-(1->3)-[alpha-Man-(1->6)]-alpha-Man-(1->6)]-beta-Man-(1->4)-beta-GlcNAc-(1->4)-beta-GlcNac\}-L-Asn residue.
- prostaglandin I2 is used to produce prostaglandin H2.
- prostaglandin H2 is used to produce prostaglandin I2 [PMID 15115769, 17641676].
- D-alanine is used to produce 2-Methylserine, L-Tetrahydro-folic acid.
- (2-aminoethyl)phosphonic acid is used to produce CMP-2-aminoethylphosphonate.
- L-leucine is used to produce 4-methyl-2-oxopentanoic acid, L-glutamic acid, ammonia.
- sarcosine is used to produce glycine [PMID 10444331, 10642506]; formaldehyde, hydrogen peroxide [PMID 10642506].
- S-adenosylmethioninamine is used to produce 5'-S-methyl-5'-thioadenosine, S-Adenosyl-L-methionine, spermidine.
- Each of 12(S)-HPETE, 12(R)-HPETE, 8(S)-HPETE is used to produce arachidonic acid.
- Each of 15(S)-HPETE, 11,12,15-THETA is used to produce 15H-11,12-EETA.
- dihydrofolic acid is used to produce L-Tetrahydro-folic acid, folic acid.
- 10-formyltetrahydrofolic acid is used to produce 5-formamido-1-(5-phospho-D-ribosyl)imidazole-4-carboxamide, ATP, L-Tetrahydro-folic acid, N(2)-formyl-N(1)-(5-phospho-D-ribosyl)glycinamide, formic acid.
- (6R)-5,10-methenyltetrahydrofolic acid is used to produce (6R)-5,10-methylenetetrahydrofolic acid, 5-Formimino-tetrahydro-folic acid, 5-formyltetrahydrofolic acid, ATP.
- 5-formyltetrahydrofolic acid is used to produce (6R)-5,10-methenyltetrahydrofolic acid.
- 5-methyltetrahydrofolic acid is used to produce (6R)-5,10-methylenetetrahydrofolic acid, L-Tetrahydro-folic acid, reduced ferredoxin; L-methionine [PMID 8968736, 9013615].
- leukotriene E4 is used to produce L-idopyranuronic acid, beta-D-GalpNAc4S-(1->4)-beta-D-GlcpA-(1->3)-beta-D-GalpNAc4S.
- leukotriene A4 is used to produce Acetylglucosamine, beta-D-GlcA2S-(1->4)-alpha-D-GlcNAc6S-(1->4)-D-GlcA.
- 5'-xanthylic acid is used to produce 5-O-phosphono-alpha-D-ribofuranosyl diphosphate, IMP, L-glutamic acid, Xanthine, adenosine 5'-monophosphate, guanosine 5'-monophosphate, xanthosine.
- (S)-(+)-allantoin is used to produce 5-hydroxy-2-oxo-4-ureido-2,5-dihydro-1H-imidazole-5-carboxylic acid.
- alpha-N-acetylneuraminyl-(2->3)-beta-D-galactosyl-(1->4)-beta-D-glucosyl-(1<->1')-ceramide is used to produce CMP, CMP-N-acetyl-beta-neuraminic acid, UDP, alpha-Neu5NAc-(2->8)-alpha-Neu5NAc-(2->3)-beta-D-Gal-(1->4)-beta-D-Glc-(1<->1')-Cer, beta-D-GalNAc-(1->4)-[alpha-Neu5Ac-(2->3)]-beta-D-Gal-(1->4)-beta-D-Glc-(1<->1')-Cer, beta-D-galactosyl-(1->4)-beta-D-glucosyl-(1<->1)-N-acylsphingosine, cytidine 5'-monophosphate.
- (N(omega)-L-arginino)succinic acid is used to produce ATP, L-arginine, L-aspartic acid, L-citrulline, fumaric acid.
- dTDP-alpha-D-glucose is used to produce dTDP-4-dehydro-6-deoxy-alpha-D-glucose.
- UTP is used to produce CMP, CTP, L-glutamic acid, UDP, uridine 5'-monophosphate.
- sedoheptulose 7-phosphate is used to produce D-Ribose 5-phosphate, D-erythrose 4-phosphate, D-xylulose 5-phosphate, beta-D-fructofuranose 6-phosphate.
- 4-guanidinobutanoic acid is used to produce L-arginine, gamma-aminobutyric acid, urea.
- L-ornithine is used to produce L-arginine, L-citrulline, L-glutamic 5-semialdehyde, L-glutamic acid, N(2)-acetyl-L-ornithine, gamma-aminobutyric acid, glycine, putrescine.
- succinic acid is used to produce (S)-dihydroorotic acid, 2-oxoglutaric acid, IDP, L-proline, fumaric acid, hydrogen donor, hydroquinone, succinic semialdehyde, succinyl-CoA.
- dolichyl diphosphate is used to produce G00008, glycan G00008.
- hexadecanoic acid is used to produce palmitoyl-CoA; adenosine 5'-monophosphate [PMID 1531127, 8584017].
- leucocyanidin is used to produce L-idopyranuronic acid.
- nicotinic acid D-ribonucleotide is used to produce 5-O-phosphono-alpha-D-ribofuranosyl diphosphate, ATP, nicotinic acid, quinolinic acid; deamido-NAD(+) [PMID 11248244, 11788603, 12359228, 12574164, 14516279, 16118205 and 1 more].
- L-dopa is used to produce L-tyrosine, dopamine.
- 3,5-diiodo-L-tyrosine is used to produce 2-aminoacrylic acid, 3,3',5-triiodo-L-thyronine, L-thyroxine [PMID 2997169, 3153466, 3475693].
- N-[(R)-4-phosphopantothenoyl]-L-cysteine is used to produce (R)-4'-phosphopantothenic acid, ATP, CTP, L-cysteine, Phosphopantetheine.
- L-dopachrome is used to produce 5,6-dihydroxyindole-2-carboxylic acid.
- 1-(alk-1-enyl)-sn-glycero-3-phosphoethanolamine is used to produce 1-(alk-1-enyl)-2-acyl-sn-glycero-3-phosphoethanolamine, coenzyme A.
- 3-hydroxyanthranilic acid is used to produce 3-hydroxy-L-kynurenine.
- dolichyl D-mannosyl phosphate is used to produce 6-O-[alpha-D-mannosyl-(1->4)-alpha-D-glucosaminyl]-O-acyl-1-phosphatidyl-1D-myo-inositol, G00007, G10595, G10596, G10597, alpha-Man-(1->2)-alpha-Man-(1->2)-alpha-Man-(1->3)-[alpha-Man-(1->2)-alpha-Man-(1->3)-[alpha-Man-(1->2)-alpha-Man-(1->6)]-alpha-Man-(1->6)]-beta-Man-(1->4)-beta-GlcNAc-(1->4)-alpha-GlcNAc(PP-Dol), alpha-Man-(1->2)-alpha-Man-(1->2)-alpha-Man-(1->3)-[alpha-Man-(1->2)-alpha-Man-(1->3)-alpha-Man-(1->6)]-beta-Man-(1->4)-beta-GlcNAc-(1->4)-alpha-GlcNAc(PP-Dol), alpha-Man-(1->2)-alpha-Man-(1->2)-alpha-Man-(1->3)-[alpha-Man-(1->6)-[alpha-Man-(1->2)-alpha-Man-(1->3)]-alpha-Man-(1->6)]-beta-Man-(1->4)-beta-GlcNAc-(1->4)-alpha-GlcNAc(PP-Dol), dolichyl phosphate, glycan G10595.
- O-phospho-L-serine is used to produce 3-Phospho-hydroxy-pyruvic acid, L-glutamic acid; L-serine [PMID 9188776, 9573387].
- dolichyl beta-D-glucosyl phosphate is used to produce G00008, G10599, Glucose, UDP-D-glucose, UDPglucose, alpha-D-Glcp-(1->3)-alpha-D-Manp-(1->2)-alpha-D-Manp-(1->2)-alpha-D-Manp-(1->3)-[alpha-D-Manp-(1->2)-alpha-D-Manp-(1->3)-[alpha-D-Manp-(1->2)-alpha-D-Manp-(1->6)]-alpha-D-Manp-(1->6)]-beta-D-Manp-(1->4)-beta-D-GlcpNAc-(1->4)-alpha-D-GlcpNAc, dolichyl phosphate, glycan G00008, glycan G10599.
- 3-methoxytyramine is used to produce ammonia [PMID 4398930, 8515683]; hydrogen peroxide [PMID 4398930, 8515683, 10867119]; (4-hydroxy-3-methoxyphenyl)acetaldehyde [PMID 10867119].
- GDP-alpha-D-mannose is used to produce (alpha-D-mannosyl)4-beta-D-mannosyldiacetylchitobiosyldiphosphodolichol, D-Mannose 1-phosphate, G00006, GDP-4-dehydro-6-deoxy-alpha-D-mannose, alpha-D-Man-(1->3)-[alpha-D-Man-(1->6)]-beta-D-Man-(1->4)-beta-D-GlcNAc-(1->4)-2-alpha-D-GlcNAc(PP-Dol), alpha-D-mannosyl-beta-D-mannosyldiacetylchitobiosyldiphosphodolichol, beta-D-mannosyldiacetylchitobiosyldiphosphodolichol, zinc protoporphyrin.
- Each of 1-acylglycerone 3-phosphate, long-chain fatty alcohol is used to produce 1-alkylglycerone 3-phosphate.
- orotidine 5'-phosphate is used to produce uridine 5'-monophosphate.
- arachidonic acid is used to produce 11,12-EET, 12(R)-HPETE, 12(S)-HPETE, 14,15-EET, 5,6-EET, 8(S)-HPETE, 8,9-EET, Lecithin.
- Each of 5-L-glutamyl amino acid, leukotriene D4 is used to produce alpha-amino acid, leukotriene C4.
- N-carbamoyl-L-aspartic acid is used to produce (S)-dihydroorotic acid.
- taurine is used to produce coenzyme A, taurocholic acid.
- (R)-5-diphosphomevalonic acid is used to produce isopentenyl diphosphate.
- 5,6-dihydrouracil is used to produce uracil [PMID 1260500, 1512248, 8221682]; N-carbamoyl-beta-alanine.
- (R)-4'-phosphopantothenic acid is used to produce (R)-pantothenic acid, ATP, CMP, N-[(R)-4-phosphopantothenoyl]-L-cysteine, adenosine 5'-monophosphate.
- nicotinic acid is used to produce nicotinic acid D-ribonucleotide [PMID 4349867, 13563527, 17604275].
- biotin is used to produce biocytin; biotinyl-5'-AMP [PMID 7842009, 12459313].
- phosphatidyl-N-methylethanolamine is used to produce S-Adenosyl-L-methionine, phosphatidylethanolamine.
- L-histidine is used to produce Urocanate, ammonia.
- sn-glycerol 3-phosphate is used to produce 1-(3-sn-phosphatidyl)-sn-glycerol 3-phosphate, 1-acyl-sn-glycerol 3-phosphate, ATP, CMP, coenzyme A, glycerol.
- ferricytochrome c is used to produce acetaldehyde, ammonia, ferrocytochrome c, glyoxylic acid, pyruvic acid.
- GTP is used to produce ATP, formamidopyrimidine nucleoside triphosphate, precursor Z hydrate.
- 4-hydroxyphenylpyruvic acid is used to produce L-tyrosine, homogentisic acid, pyruvic acid.
- ethanolamine is used to produce L-serine, phosphatidylethanolamine; O-phosphoethanolamine [PMID 11044454, 19915674].
- 3-phospho-D-glyceroyl dihydrogen phosphate is used to produce D-glyceraldehyde 3-phosphate.
- D-glucaric acid is used to produce D-glucurono-6,3-lactone.
- L-glutamic acid is used to produce (S)-1-Pyrroline-5-carboxylic acid, 2-oxoglutaric acid, 5'-xanthylic acid, ATP, D-Fructose 6-phosphate, Glu-tRNA(Glu), L-Tetrahydro-folic acid, L-cysteine, L-erythro-4-Hydroxy-glutamic acid, L-gamma-glutamyl phosphate, L-gamma-glutamyl-L-cysteine, L-glutamine, L-kynurenine, L-leucine, L-methionine, L-ornithine, L-saccharopine, L-tryptophan, N(2)-formyl-N(1)-(5-phospho-D-ribosyl)glycinamide, N-Acetyl-L-glutamate, N-Formimino-L-glutamate, O-phospho-L-serine, adenosine 5'-monophosphate, ammonia, beta-alanine, coenzyme A, deamido-NAD(+), dihydrofolic acid, gamma-aminobutyric acid, glutathione, glycine.
- dihydroxyacetone is used to produce dihydroxyacetone phosphate.
- adenosine 5'-monophosphate is used to produce (R)-4'-phosphopantothenic acid, 3alpha,7alpha,12alpha-trihydroxy-5beta-cholestan-26-oic acid, 3alpha,7alpha-dihydroxy-5beta-cholestan-26-oic acid, 5'-adenylyl sulfate, 5'-xanthylic acid, ATP, Apo-[carboxylase], L-aspartic acid, L-citrulline, L-cysteine, L-glutamine, ammonia, apoprotein, beta-D-fructofuranose 6-phosphate, biotinyl-5'-AMP, butyric acid, chenodeoxycholic acid, coenzyme A, hexadecanoic acid, lipoyl-AMP, pyruvic acid, selane; adenosine [PMID 1550832, 11133996, 14578500]; deamido-NAD(+) [PMID 11579996, 11946484].
- phosphatidylethanolamine is used to produce 6-O-\{2-O-[(2-aminoethyl)phosphoryl]-alpha-D-mannosyl-(1->4)-alpha-D-glucosaminyl\}-O-acyl-1-phosphatidyl-1D-myo-inositol, 6-[6-(2-aminoethylphosphoryl)-alpha-mannosyl-(1->6)-2-(2-aminoethylphosphoryl)-alpha-mannosyl-(1->6)-alpha-2-(2-aminoethylphosphoryl)mannosyl-(1->4)-alpha-glucosaminyl]-O-acyl-1-phosphatidyl-1D-myo-inositol, CDP-ethanolamine, Phosphatidylserine, ethanolamine, phosphatidic acid, phosphatidyl-N-methylethanolamine; S-adenosyl-L-homocysteine [PMID 9989271]; 1,2-diacyl-sn-glycerol [PMID 10191259, 12221122]; diglyceride [PMID 8463218, 10574991, 10781593, 15208306, 15632136].
- ITP is used to produce CMP, IDP, phosphoenolpyruvic acid, succinyl-CoA, uridine 5'-monophosphate.
- prenyl diphosphate is used to produce isopentenyl diphosphate, tRNA containing 6-isopentenyladenosine.
- UDP-alpha-D-xylose is used to produce UDP, beta-D-xylose.
- beta-D-fructofuranose 6-phosphate is used to produce D-Mannose 6-phosphate, D-erythrose 4-phosphate, D-glyceraldehyde 3-phosphate, D-xylulose 5-phosphate, adenosine 5'-monophosphate, beta-D-fructofuranose 1,6-bisphosphate, sedoheptulose 7-phosphate.
- dolichol is used to produce CDP, dolichyl phosphate.
- dihydroxyacetone phosphate is used to produce ATP, D-Fructose 1,6-bisphosphate, D-Fructose 1-phosphate, beta-D-fructofuranose 1,6-bisphosphate, dihydroxyacetone, sedoheptulose 1,7-bisphosphate.
- cholesterol is used to produce 20-hydroxycholesterol [PMID 1525048]; (22R)-22-hydroxycholesterol, cholesta-5,7-dien-3beta-ol, oxidized adrenodoxin; 7alpha-hydroxycholesterol [PMID 2384150, 12093894, 12543708].
- dTDP-4-dehydro-6-deoxy-alpha-D-glucose is used to produce dTDP-alpha-D-glucose.
- ammonia is used to produce 2'-deoxyadenosine, 5-Formimino-tetrahydro-folic acid, CTP, D-Glucosamine 6-phosphate, D-ornithine, L-Tetrahydro-folic acid, L-alanine, L-arginine, L-asparagine, L-glutamic acid, L-glutamine, L-histidine, L-isoleucine, L-leucine, L-phenylalanine, L-tryptophan, L-valine, N-acetylputrescine, N-carbamoyl-beta-alanine, N-methylputrescine, S(8)-aminomethyldihydrolipoylprotein, adenosine, adenosine 5'-monophosphate, alpha-amino acid, cadaverine, carbamoyl phosphate, ferricytochrome c, glycine, guanosine 5'-monophosphate, porphobilinogen.
- 1-phosphatidyl-1D-myo-inositol 3,4-bisphosphate is used to produce 1-phosphatidyl-1D-myo-inositol 3-phosphate, ATP; 1-phosphatidyl-1D-myo-inositol 4-phosphate [PMID 8681945, 9811831, 10555148, 11716755, 12808147, 14659893].
- myo-inositol 1,3,4,6-tetrakisphosphate is used to produce 1D-myo-inositol 1,3,4-trisphosphate, ATP.
- dADP is used to produce Reduced thioredoxin, dATP, pyruvic acid.
- D-ornithine is used to produce 2-Oxo-5-aminovalerate, D-alpha-amino acid, ammonia, hydrogen peroxide.
- 2'-deoxyguanosine 5'-monophosphate is used to produce 2'-deoxyguanosine, ATP.
- dihydrolipoylprotein is used to produce L-Tetrahydro-folic acid, S(8)-aminomethyldihydrolipoylprotein.
- urea is used to produce 4-guanidinobutanoic acid, L-arginine, agmatine, allantoic acid.
- Each of 3-mercaptopyruvic acid, glutamic acid is used to produce 2-oxoglutaric acid, L-cysteine.
- dolichyl phosphate is used to produce (alpha-D-mannosyl)4-beta-D-mannosyldiacetylchitobiosyldiphosphodolichol, 6-(alpha-D-glucosaminyl)-O-acyl-1-phosphatidyl-1D-myo-inositol, CTP, G00006, G00007, G10595, G10596, G10597, G10599, N-acetyl-D-glucosaminyldiphosphodolichol, UDP, alpha-D-Glcp-(1->3)-alpha-D-Manp-(1->2)-alpha-D-Manp-(1->2)-alpha-D-Manp-(1->3)-[alpha-D-Manp-(1->2)-alpha-D-Manp-(1->3)-[alpha-D-Manp-(1->2)-alpha-D-Manp-(1->6)]-alpha-D-Manp-(1->6)]-beta-D-Manp-(1->4)-beta-D-GlcpNAc-(1->4)-alpha-D-GlcpNAc, alpha-Man-(1->2)-alpha-Man-(1->2)-alpha-Man-(1->3)-[alpha-Man-(1->2)-alpha-Man-(1->3)-[alpha-Man-(1->2)-alpha-Man-(1->6)]-alpha-Man-(1->6)]-beta-Man-(1->4)-beta-GlcNAc-(1->4)-alpha-GlcNAc(PP-Dol), alpha-Man-(1->2)-alpha-Man-(1->2)-alpha-Man-(1->3)-[alpha-Man-(1->2)-alpha-Man-(1->3)-alpha-Man-(1->6)]-beta-Man-(1->4)-beta-GlcNAc-(1->4)-alpha-GlcNAc(PP-Dol), alpha-Man-(1->2)-alpha-Man-(1->2)-alpha-Man-(1->3)-[alpha-Man-(1->6)-[alpha-Man-(1->2)-alpha-Man-(1->3)]-alpha-Man-(1->6)]-beta-Man-(1->4)-beta-GlcNAc-(1->4)-alpha-GlcNAc(PP-Dol), dolichol, dolichyl D-mannosyl phosphate, dolichyl beta-D-glucosyl phosphate, glycan G10595, glycan G10599, uridine 5'-monophosphate.
- guanine is used to produce 2'-deoxyguanosine, guanosine [PMID 2104852, 3029074, 6087295, 6771276, 9305963]; guanosine 5'-monophosphate.
- ethanol is used to produce acetaldehyde [PMID 9982, 270680, 409715, 427099, 1755855, 1985938 and 20 more]; Reduced cytochrome cL, ferrocytochrome c.
- FAD is used to produce (E)-hexadec-2-enoyl-CoA, (S)-1-piperideine-6-carboxylate, 3-methylbut-2-enoyl-CoA, C00450, L-1-Pyrroline-3-hydroxy-5-carboxylic acid, but-2-enoyl-CoA, fumaric acid, trans-2-Enoyl-OPC4-CoA, trans-2-Enoyl-OPC6-CoA, trans-2-Enoyl-OPC8-CoA, trans-dec-2-enoyl-CoA, trans-dodec-2-enoyl-CoA, trans-hex-2-enoyl-CoA, trans-oct-2-enoyl-CoA, trans-tetradec-2-enoyl-CoA.
- hydrogen peroxide is used to produce (5-hydroxyindol-3-yl)acetaldehyde, 1,7-dimethylxanthine, 1-methylnicotinamide, D-ornithine, L-isoleucine, L-tryptophan, N-acetylputrescine, N-methylputrescine, Xanthine, all-trans-retinal, cadaverine, glycine, methanol, protoporphyrinogen, sarcosine; pyridoxine [PMID 6088736, 9601034]; formaldehyde [PMID 10464338, 10777476, 14972011]; 2-aminoacrylic acid, 3,3',5-triiodo-L-thyronine, L-thyroxine [PMID 2997169, 3153466, 3475693]; hypoxanthine [PMID 1643670, 3010873, 8343533, 11993848].
- N-acetyl-beta-D-glucosaminyl-(1->3)-N-acetyl-D-galactosaminyl group is used to produce 1,10-phenanthroline, UDP-N-acetyl-alpha-D-glucosamine.
- UDP-N-acetyl-alpha-D-glucosamine is used to produce 6-(N-acetyl-alpha-D-glucosaminyl)-1-phosphatidyl-1D-myo-inositol, 7-N,N-Dimethylamino-1,2,3,4,5-pentathiocyclooctane, G00015, ManNAc, N(4)-\{beta-D-GlcNAc-(1->2)-[beta-D-GlcNAc-(1->4)]-alpha-D-Man-(1->3)-[beta-D-GlcNAc-(1->2)-[beta-D-GlcNAc-(1->4)]-[beta-D-GlcNAc-(1->6)]-alpha-D-Man-(1->6)]-beta-D-Man-(1->4)-beta-D-GlcNAc-(1->4)-beta-D-GlcNAc\}-L-Asn residue, N(4)-\{beta-D-GlcNAc-(1->2)-[beta-D-GlcNAc-(1->4)]-alpha-D-Man-(1->3)-[beta-D-GlcNAc-(1->2)-[beta-D-GlcNAc-(1->6)]-alpha-D-Man-(1->6)]-beta-D-Man-(1->4)-beta-D-GlcNAc-(1->4)-beta-D-GlcNAc\}-L-Asn residue, N(4)-\{beta-D-GlcNAc-(1->2)-[beta-D-GlcNAc-(1->4)]-alpha-D-Man-(1->3)-[beta-D-GlcNAc-(1->2)-alpha-D-Man-(1->6)]-beta-D-Man-(1->4)-beta-D-GlcNAc-(1->4)-beta-D-GlcNAc\}-L-Asn residue, N(4)-\{beta-D-GlcNAc-(1->2)-alpha-D-Man-(1->3)-[alpha-D-Man-(1->3)-[alpha-D-Man-(1->6)]-alpha-D-Man-(1->6)]-beta-D-Man-(1->4)-beta-D-GlcNAc-(1->4)-beta-D-GlcNAc\}-Asn residue, N(4)-\{beta-D-GlcNAc-(1->2)-alpha-D-Man-(1->3)-[beta-D-GlcNAc-(1->2)-alpha-D-Man-(1->6)]-beta-D-Man-(1->4)-beta-D-GlcNAcl-(1->4)-beta-D-GlcNAc\}-Asn residue, N,N'-diacetylchitobiosyldiphosphodolichol, N-acetyl-D-glucosaminyldiphosphodolichol, N-acetyl-beta-D-glucosaminyl-(1->3)-N-acetyl-D-galactosaminyl group, UDP, alpha-D-GlcNAc-(1->4)-beta-D-GlcA-(1->4)-alpha-D-GlcNAc-(1->4)-beta-D-GlcA-(1->3)-beta-D-Gal-(1->3)-beta-D-Gal-(1->4)-beta-D-Xyl-(1->3)-L-Ser, beta-D-Gal-(1->4)-beta-D-GlcNAc-(1->3)-[beta-D-GlcNAc-(1->6)]-beta-D-Gal-(1->4)-beta-D-GlcNAc-(1->3)-beta-D-Gal-(1->4)-beta-D-Glc-(1<->1')-Cer, beta-D-GlcpNAc-(1->3)-beta-D-Galp-(1->4)-beta-D-GlcpNAc-(1->3)-beta-D-Galp-(1->4)-beta-D-Glcp-(1<->1')-Cer, uridine 5'-monophosphate.
- succinic semialdehyde is used to produce succinic acid.
- dATP is used to produce ATP, CMP, dADP, phosphoenolpyruvic acid, uridine 5'-monophosphate.
- 5alpha-cholesta-7,24-dien-3beta-ol is used to produce 5alpha-cholest-7-en-3beta-ol [PMID 7946524, 17984220, 19520779, 19520780]; zymosterol.
- 1-alkyl-2-acetyl-sn-glycerol is used to produce CMP, PAF.
- barbituric acid is used to produce GDP, alpha-Fuc-(1->2)-[alpha-Fuc-(1->2)-beta-Gal-(1->3)-alpha-GalNAc-(1->3)]-beta-Gal-(1->4)-beta-GlcNAc-(1->3)-beta-Gal-(1->4)-beta-Glc-(1<->1')-Cer.
- alpha-D-ribose 1-phosphate is used to produce adenosine, guanosine, inosine, uridine, xanthosine.
- dCTP is used to produce CMP, dCDP, uridine 5'-monophosphate.
- myo-inositol 1,3,4,5,6-pentakisphosphate is used to produce myo-inositol hexakisphosphate.
- D-xylulose 5-phosphate is used to produce ATP, D-Fructose 6-phosphate, D-glyceraldehyde 3-phosphate, D-xylulose, beta-D-fructofuranose 6-phosphate, sedoheptulose 7-phosphate.
- adenosine is used to produce D-Ribose, alpha-D-ribose 1-phosphate; adenosine 5'-monophosphate [PMID 16816105]; ammonia [PMID 15926889, 20147294]; adenine [PMID 6087295, 9305963]; inosine [PMID 3182793, 12381379, 15016824, 15926889, 20147294].
- phosphatidic acid is used to produce 1,2-diacyl-sn-glycerol, ATP, CDP-diacylglycerol, Lecithin, phosphatidylethanolamine.
- guanidinoacetic acid is used to produce glycine [PMID 8547310]; L-arginine; S-adenosyl-L-homocysteine, creatine [PMID 2001229].
- Each of 3-sulfino-L-alanine, cysteamine is used to produce hypotaurine.
- L-citrulline is used to produce (N(omega)-L-arginino)succinic acid, L-arginine, L-ornithine, adenosine 5'-monophosphate, carbamoyl phosphate.
- 3-Oxododecanoyl-[acp] is used to produce (R)-3-Hydroxydodecanoyl-[acp] [PMID 4452359, 6137188, 7567999, 7834997, 8962082, 11750882].
- Each of ubiquinones, ubiquinone-8 is used to produce 2-Polyprenyl-3-methyl-5-hydroxy-6-methoxy-1,4-benzoquinone, 3-demethylubiquinone-8, S-Adenosyl-L-methionine.
- sphingosine is used to produce Ceramide; sphingosine 1-phosphate [PMID 8413613, 10463951, 12531554, 16520486, 16584625, 16996023].
- formamide is used to produce N-Formimino-L-glutamate.
- pyridoxamine is used to produce pyridoxamine 5'-phosphate [PMID 10987144, 15249053].
- indole-3-acetic acid is used to produce indol-3-ylacetaldehyde.
- L-valine is used to produce 3-methyl-2-oxobutanoic acid, L-alanine, ammonia.
- 3-Oxohexanoyl-[acp] is used to produce (R)-3-Hydroxyhexanoyl-[acp] [PMID 4452359, 6137188, 7567999, 7834997, 8962082, 11750882].
- androst-4-ene-3,17-dione is used to produce testosterone [PMID 2197970, 8075637, 8099587, 8547185, 9536209, 10049998 and 1 more].
- phenylacetaldehyde is used to produce phenylacetic acid.
- CDP-choline is used to produce CMP, CTP, Lecithin, PAF, PHOSPHOCHOLINE, Sphingomyelin.
- 3alpha,7alpha,12alpha-trihydroxy-5beta-cholestan-26-al is used to produce 5beta-cholestane-3alpha,7alpha,12alpha,26-tetrol; 3alpha,7alpha,12alpha-trihydroxy-5beta-cholestan-26-oic acid [PMID 1591235, 1708392, 5723340, 5914340, 9660774].
- L-arginine is used to produce (N(omega)-L-arginino)succinic acid, 4-guanidinobutanoic acid, L-ornithine, agmatine, ammonia, guanidinoacetic acid, urea; L-citrulline, nitric oxide [PMID 10376602, 10376603, 10908731, 11029009, 11029403, 11044445 and 13 more].
- 17beta-estradiol is used to produce estrone [PMID 8099587, 9783542, 12697717, 12943747, 17067289, 19027824 and 3 more]; estriol.
- NADPH is used to produce NADH, NADP.
- nitric oxide is used to produce L-arginine.